superpathway of adenosine nucleotides de novo biosynthesis I

Organisms with evidence: Arabidopsis thaliana, Escherichia coli str. K-12 substr. MG1655, Saccharomyces cerevisiae, Methanocaldococcus jannaschii, Homo sapiens, Saccharomyces cerevisiae S288C
Source: MetaCyc
The source copy stores no step order; order and directions below are inferred from shared metabolites.

Identifier: PWY-7229
Pathway class: Purine Nucleotide De Novo Biosynthesis
Sub-pathways: adenosine deoxyribonucleotides de novo biosynthesis I; adenosine ribonucleotides de novo biosynthesis
Linked pathways: L-aspartate -> L-aspartate biosynthesis; IMP -> Inosine-5'-phosphate Biosynthesis
Expected taxonomic range: Eukaryota; Archaea; Bacteria

Steps:
1. L-aspartate + IMP + GTP => adenylo-succinate + phosphate + GDP + 2 H+ (EC 6.3.4.4; ADENYLOSUCCINATE-SYNTHASE-RXN)
   enzyme: adenylosuccinate synthase [Arabidopsis thaliana], encoded by PURA (At3g57610)
   enzyme: adenylosuccinate synthetase [Escherichia coli], encoded by purA (b4177); cofactors: Mg2+; inhibited by ppGp (competitive), Zn2+, ppGpp (competitive); located in cytosol
   enzyme: adenylosuccinate synthetase [Saccharomyces cerevisiae], encoded by ade12 (YNL220W); cofactors: Mg2+; inhibited by ATP, ADP, GMP (competitive), hydroxylamine (competitive), GDP (competitive), Mn2+, chloride, Zn2+, AMP
2. adenylo-succinate => AMP + fumarate (EC 4.3.2.2; AMPSYN-RXN)
   enzyme: adenylosuccinate lyase [Methanocaldococcus jannaschii], encoded by MJ0929
   enzyme: adenylosuccinate lyase [Saccharomyces cerevisiae], encoded by ade13 (YLR359W)
   enzyme: adenylosuccinate lyase [Homo sapiens], encoded by ADSL (P30566)
   enzyme: adenylosuccinate lyase [Escherichia coli], encoded by purB (b1131); located in cytosol
3. ADP + a reduced thioredoxin => dADP + an oxidized thioredoxin + H2O (EC 1.17.4.1; ADPREDUCT-RXN)
   enzyme: ADP reductase [Homo sapiens], encoded by RRM1 (P23921) + RRM2 (P31350); cofactors: binuclear non-heme iron cluster; located in cytosol
   enzyme: ADP reductase [Saccharomyces cerevisiae], encoded by RNR2 (YJL026W) + RNR4 (YGR180C) + RNR1 (YER070W), RNR3 (YIL066C)
   enzyme: ADP reductase [Escherichia coli], encoded by nrdA (b2234) + nrdB (b2235); located in cytosol
   enzyme: ADP reductase [Arabidopsis thaliana], encoded by RNR1 (At2g21790) + RNR2A (At3g23580); cofactors: binuclear non-heme iron cluster
4. ATP + dADP => ADP + dATP (EC 2.7.4.6; DADPKIN-RXN)
   enzyme: dADP kinase [Escherichia coli], encoded by ndk (b2518); located in cytosol
   enzyme: dADP kinase [Arabidopsis thaliana], encoded by NDPK1 (At4g09320)
   enzyme: dADP kinase [Saccharomyces cerevisiae], encoded by YNK1 (YKL067W)
   enzyme: dADP kinase [Homo sapiens], encoded by NME1 (P15531) + NME2 (P22392)
5. ATP + AMP <=> 2 ADP (EC 2.7.4.3; ADENYL-KIN-RXN)
   enzyme: AMP kinase [Homo sapiens], encoded by AK5 (Q9Y6K8); located in cytosol
   enzyme: AMP kinase, gene not recorded (protein adenylate kinase)
   enzyme: adenylate kinase [Escherichia coli], encoded by adk (b0474); cofactors: Mg2+; activated by Mg2+; inhibited by 3'-O-(4-benzoyl)-benzoic-adenosine 5'-triphosphate (competitive), P1,P5-bis(5'-adenosyl) pentaphosphate, PTSH-PHOSPHORYLATED (allosteric); located in cytosol
   enzyme: AMP kinase [Saccharomyces cerevisiae], encoded by ADK1 (YDR226W); cofactors: Mg2+; located in cytosol
   enzyme: adenylate kinase [Arabidopsis thaliana], encoded by AAK6

Genes (25): PURA, purA, ade12, MJ0929, ade13, ADSL, purB, RRM1, RRM2, RNR2, RNR4, RNR1, nrdA, nrdB, RNR2A, RNR3, ndk, NDPK1, YNK1, NME1, NME2, AK5, adk, ADK1, AAK6
